MNXR150429: cinnamoyl-CoA,[reduced NADPH---hemoprotein reductase]:oxygen oxidoreductase (4-hydroxylating)

Reaction: (E)-4-coumaroyl-CoA (MNXM1363816) + [Oxidized NADPH---hemoprotein reductase] (MNXM729103) + H2O (WATER) = (E)-cinnamoyl-CoA (MNXM1372622) + [Reduced NADPH---hemoprotein reductase] (MNXM728239) + O2 (MNXM735438)
Not balanced or not checked.
Compounds:
- (E)-4-coumaroyl-CoA (MNXM1363816; chebi:85008), C30H38N7O18P3S, charge -4, SMILES CC(C)(COP(=O)([O-])OP(=O)([O-])OC[C@H]1O[C@@H](N2C=NC3=C2N=CN=C3N)[C@H](O)[C@@H]1OP(=O)([O-])[O-])[C@@H](O)C(=O)NCCC(=O)NCCSC(=O)/C=C/C1=CC=C(O)C=C1
- [Oxidized NADPH---hemoprotein reductase] (MNXM729103; keggC:C03161)
- H2O (WATER; mnx:WATER), H2O, charge 0, SMILES [H]O[H]
- (E)-cinnamoyl-CoA (MNXM1372622; chebi:57252), C30H38N7O17P3S, charge -4, SMILES CC(C)(COP(=O)([O-])OP(=O)([O-])OC[C@H]1O[C@@H](N2C=NC3=C2N=CN=C3N)[C@H](O)[C@@H]1OP(=O)([O-])[O-])[C@@H](O)C(=O)NCCC(=O)NCCSC(=O)/C=C/C1=CC=CC=C1
- [Reduced NADPH---hemoprotein reductase] (MNXM728239; keggC:C03024)
- O2 (MNXM735438; chebi:15379), O2, charge 0, SMILES O=O
EC numbers: 1.14.14.91 (trans-cinnamate 4-monooxygenase)

The same reaction in each source database:
- KEGG R08815 (cinnamoyl-CoA,[reduced NADPH---hemoprotein reductase]:oxygen oxidoreductase (4-hydroxylating)): Cinnamoyl-CoA + [Reduced NADPH---hemoprotein reductase] + Oxygen <=> p-Coumaroyl-CoA + [Oxidized NADPH---hemoprotein reductase] + H2O
